Fgf16
Organism: Mus musculus
Protein name: Fibroblast growth factor 16

Receptors in cell-cell communication lists:
- Fgfr1 (Fibroblast growth factor receptor 1): listed by Cain 2020, CellChatDB v2, CellTalkDB, ConnectomeDB2025, Ding 2016, LIANA mouse consensus, NicheNet v1, OmniPath ligrecextra, Skelly 2018; FGF signalling; secreted signaling; inferred from the human pair; stimulation; PMID 4393358, 23403721, 16597617, 25772309
- Fgfr2 (Fibroblast growth factor receptor 2): listed by Baccin 2020, Cain 2020, CellChatDB v2, CellTalkDB, ConnectomeDB2025, Ding 2016, LIANA mouse consensus, NicheNet v1, Skelly 2018; FGF signalling; secreted signaling; inferred from the human pair; GrowthFactor; secreted ligand; curators' verdict: not expressed; PMID 4393358, 16597617, 23403721, 15621532
- Fgfr3 (Fibroblast growth factor receptor 3): listed by Baccin 2020, Cain 2020, CellChatDB v2, CellTalkDB, ConnectomeDB2025, Ding 2016, LIANA mouse consensus, NicheNet v1, Skelly 2018; FGF signalling; secreted signaling; inferred from the human pair; GrowthFactor; secreted ligand; curators' verdict: not expressed; PMID 4393358, 16597617
- Fgfr4 (Fibroblast growth factor receptor 4): listed by Baccin 2020, Cain 2020, CellChatDB v2, CellTalkDB, ConnectomeDB2025, LIANA mouse consensus, NicheNet v1, Skelly 2018; FGF signalling; secreted signaling; inferred from the human pair; GrowthFactor; secreted ligand; curators' verdict: not expressed; PMID 4393358, 16597617
- A0A0J9YUX1: listed by OmniPath ligrecextra; stimulation; PMID 25772309, 16597617
- A0A0R4IZY3: listed by OmniPath ligrecextra; stimulation; PMID 25772309, 16597617
- E9QK53: listed by OmniPath ligrecextra; stimulation; PMID 25772309, 15621532, 16597617
- Pik3cb (Phosphatidylinositol 4,5-bisphosphate 3-kinase catalytic subunit beta isoform): listed by NicheNet v1; predicted